Eif3l (MGI:MGI:2386251)
GO-CAM causal activity model. Organism: Mus musculus.

Annotated activities:
- Eif3l has protein binding; input Polr1b [physical interaction: PMID 11592397]
- Eif3l has protein binding; input Polr1e [physical interaction: PMID 11592397]
- Eif3l has protein binding; input Ubtf [physical interaction: PMID 11592397]
Other statements:
- Eif3l (located in fibrillar center) [direct assay: PMID 11592397]
- Eif3l (located in nucleolus) [direct assay: PMID 11592397]
- Eif3l (located in nucleoplasm) [direct assay: PMID 11592397]